Organism: Methanothermobacter thermautotrophicus (strain ATCC 29096 / DSM 1053 / JCM 10044 / NBRC 100330 / Delta H) (Methanobacterium thermoautotrophicum)

Member: 2-amino-5-formylamino-6-ribosylaminopyrimidin-4(3H)-one 5'-monophosphate deformylase, gene arfB (MTH_651), UniProt O26747, EC 3.5.1.102
  2-amino-5-formylamino-6-(5-phospho-D-ribosylamino)pyrimidin-4(3H)-one + H2O = 2,5-diamino-6-(1-D-ribosylamino)pyrimidin-4(3H)-one 5'-phosphate + formate + H(+) [RHEA:27282]
  Cofactors: Fe(2+), Zn(2+)
  Function: Catalyzes the hydrolysis of the formamide of 2-amino-5-formylamino-6-ribosylamino-4(3H)-pyrimidinone 5'-monophosphate (FAPy) to form 2,5-diamino-6-ribosylamino-4(3H)-pyrimidinone 5'-phosphate (APy).
  Evidence for the pathway: by sequence model
Member: 2-phospho-L-lactate guanylyltransferase, gene cofC (MTH_613), UniProt O26710, EC 2.7.7.68
  (2S)-2-phospholactate + GTP + H(+) = (2S)-lactyl-2-diphospho-5'-guanosine + diphosphate [RHEA:63424]
  Function: Guanylyltransferase that catalyzes the activation of (2S)-2-phospholactate (2-PL) as (2S)-lactyl-2-diphospho-5'-guanosine, via the condensation of 2-PL with GTP. It is involved in the biosynthesis of coenzyme F420, a hydride carrier cofactor.
  Evidence for the pathway: by sequence model
Member: 2-phospho-L-lactate transferase, gene cofD (MTH_1018), UniProt O27097, EC 2.7.8.28
  (2S)-lactyl-2-diphospho-5'-guanosine + 7,8-didemethyl-8-hydroxy-5-deazariboflavin = oxidized coenzyme F420-0 + GMP + H(+) [RHEA:63444]
  Cofactors: Mg(2+)
  Evidence for the pathway: by sequence model
Member: Coenzyme F420:L-glutamate ligase, gene cofE (MTH_1019), UniProt O27098, EC 6.3.2.31, 6.3.2.34
  oxidized coenzyme F420-0 + GTP + L-glutamate = oxidized coenzyme F420-1 + GDP + phosphate + H(+) [RHEA:30555]
  oxidized coenzyme F420-1 + GTP + L-glutamate = oxidized coenzyme F420-2 + GDP + phosphate + H(+) [RHEA:30523]
  Cofactors: Mg(2+), Mn(2+), K(+)
  Evidence for the pathway: by sequence model

Pathway: coenzyme F420 biosynthesis (cofactor biosynthesis) in Methanothermobacter thermautotrophicus (strain ATCC 29096 / DSM 1053 / JCM 10044 / NBRC 100330 / Delta H) (Methanobacterium thermoautotrophicum).
